translocation protein in type III secretion (pscT, PA1691)

Organism: Pseudomonas aeruginosa PAO1
Location: Cytoplasmic Membrane
General function: protein targeting, transport